MYLK (myosin light chain kinase)
Oryctolagus cuniculus, PhosphoSitePlus regulatory sites

Protein type: EC 2.7.11.18; KINASE; Kinase, protein; Protein kinase, CAMK; Protein kinase, Ser/Thr (non-receptor)
UniProt: P29294

Modified sites with a known effect (2):
- S1005 phosphorylation: GLSGRKSsTGSPTSP | function: activity, induced; intracellular localization | PMID 11346659; 12176732
- S1011 phosphorylation: SSTGSPTsPLTAERL | function: intracellular localization | PMID 12176732
